Organism: Streptococcus pyogenes serotype M1

Member: Bifunctional protein GlmU, gene glmU (SPy_0443), UniProt Q9A163, EC 2.7.7.23, 2.3.1.157
  alpha-D-glucosamine 1-phosphate + acetyl-CoA = N-acetyl-alpha-D-glucosamine 1-phosphate + CoA + H(+) [RHEA:13725]
  N-acetyl-alpha-D-glucosamine 1-phosphate + UTP + H(+) = UDP-N-acetyl-alpha-D-glucosamine + diphosphate [RHEA:13509]
  Cofactors: Mg(2+)
  Location: Cytoplasm
  Evidence for the pathway: by sequence model

Pathway: LPS lipid A biosynthesis (bacterial outer membrane biogenesis) in Streptococcus pyogenes serotype M1.
